Curated model of A. baumannii ATCC 19606 (BioModels MODEL2406250008): Toluene degradation; rn01120 Microbial metabolism in diverse environments; rn01220 Degradation of aromatic compounds
Organism: Acinetobacter baumannii ATCC 19606 = CIP 70.34 = JCM 6841
2 reactions and 2 genes.

reaction | equation | compartment | EC | gene rule | PMID
R05299: 4-Methylcatechol:oxygen 1,2-oxidoreductase(decyclizing) | Oxygen + 4-Methylcatechol ⇌ 3-Methyl-cis,cis-hexadienedioate | cytoplasm | 1.13.11.1 | PROKKA_02785 | -
R09229: muconate cycloisomerase | 3-Methyl-cis,cis-hexadienedioate ⇌ 3-Methylmuconolactone | cytoplasm | 5.5.1.1 | PROKKA_02787 | -